Panct1, Bclaf3 mouse PMID:29241531
GO-CAM causal activity model. Organism: Mus musculus.

Steps, upstream to downstream:
1. activity of Panct1 [PMID 29241531]
   is causally upstream of or within step 2 (establishment of protein localization) [PMID 29241531]

2. establishment of protein localization
   happens during: mitotic G1 phase [PMID 29241531]
   input: Bclaf3 [PMID 29241531]

3. activity of Panct1 [PMID 29241531]
   is causally upstream of or within step 4 (stem cell population maintenance) [PMID 29241531]

4. stem cell population maintenance
   occurs in: embryonic stem cell [PMID 29241531]

5. activity of Panct1 [PMID 29241531]
   is causally upstream of or within step 6 (apoptotic process) [PMID 29241531]

6. apoptotic process
   occurs in: embryonic stem cell [PMID 29241531]

7. activity of Panct1 [PMID 29241531]
   is causally upstream of or within intracellular protein localization [PMID 29241531]

8. lncRNA binding, enabled by Bclaf3 [PMID 29241531]

9. protein binding, enabled by Panct1 [PMID 29241531]

Gene products: Bclaf3, Panct1